A KEGG ortholog group

## Functional classification
* KEGG Orthology (KO) > Brite Hierarchies > Protein families: metabolism > Protein phosphatases and associated proteins
* Protein phosphatases and associated proteins > Protein serine/threonine phosphatases > Phosphoprotein phosphatases (PPPs) > Protein phosphatase-1 > PP1-interacting proteins (PIPs)

Name of this ortholog: CUB and sushi domain-containing protein
KEGG ortholog K17495
Symbol: CSMD

## Genes in model organisms
* Homo sapiens (human): CSMD2, CSMD3, CSMD1
* Mus musculus (house mouse): Csmd3, Csmd2, Csmd1
* Rattus norvegicus (rat): Csmd2, Csmd3, Csmd1
* Danio rerio (zebrafish): csmd2, csmd3a, csmd3b

## References
* Lau WL and Scholnick SB. Identification of two new members of the CSMD gene family small star, filled. Genomics 82:412-5 (2003) doi:10.1016/S0888-7543(03)00149-6
